Category: CXC
Organism: Homo sapiens
Source: ICELLNET, subfamily

Members (27):
- ACKR1, ACKR3, ACKR4, CCR3, CCR5, CXCL1, CXCL10, CXCL11, CXCL12, CXCL13, CXCL14, CXCL16, CXCL2, CXCL3, CXCL5, CXCL6, CXCL8, CXCL9, CXCR1, CXCR2, CXCR3, CXCR4, CXCR5, CXCR6, PF4, PF4V1, PPBP